Octaminomycin C, Octaminomycin D biosynthetic gene cluster from Streptomyces sp. strain DM14  (MIBiG BGC0003203)

Organism: Streptomyces sp. strain DM14  (NCBI taxon 1931)
Biosynthetic class: NRPS, Type I (thioesterases octG); PKS, Type I
Locus: PQ284863.1, positions 1-74290. Evidence linking the locus to the compound: Gene expression correlated with compound production [doi:10.1021/acs.jnatprod.4c01047]
Annotation: completeness complete, quality questionable.

Compounds
Octaminomycin C: C54H88N12O11, 1014.5790 Da; SMILES CC1C(NC(CC)=O)C(NC(CC2=CC=CC=C2)C(NC(CC(C)C)C(NC(C(C)C)C(N3CCCC3C(NC(CC(C)C)C(N(C)C(CC4=CC=C(O)C=C4)C(N5CCCCC5C(O1)=O)=O)=O)=O)=O)=O)=O)=O; bioactivity: Cytotoxicity; structure evidence: Mass spectrometry [doi:10.1021/acs.jnatprod.4c01047]; NMR [doi:10.1021/acs.jnatprod.4c01047]; MS/MS [doi:10.1021/acs.jnatprod.4c01047]; Chemical derivatisation [doi:10.1021/acs.jnatprod.4c01047]
Octaminomycin D: C53H76N8O10, 984.5684 Da; SMILES CC1C(NC(CC)=O)C(NC(CC2=CC=CC=C2)C(NC(CC(C)C)C(NC(C(C)C)C(N3CCCC3C(NC(CC(C)C)C(N(C)C(CC4=CC=CC=C4)C(N5CCCC5C(O1)=O)=O)=O)=O)=O)=O)=O)=O; bioactivity: Cytotoxicity; structure evidence: Mass spectrometry [doi:10.1021/acs.jnatprod.4c01047]; MS/MS [doi:10.1021/acs.jnatprod.4c01047]; NMR [doi:10.1021/acs.jnatprod.4c01047]; Chemical derivatisation [doi:10.1021/acs.jnatprod.4c01047]

Annotated genes
octA (XHH54078.1): Lrp/AsnC family transcriptional regulator
octI (XHH54081.1): polyketide synthase
octB (XHH54071.1): MFS transporter 
octC (XHH54073.1): FCD domain-containing protein
octD (XHH54075.1): ornithine--oxo-acid transaminase
octE (XHH54077.1): Lrp/AsnC family transcriptional regulator
octF (XHH54098.1): 	MbtH family protein
octH (XHH54080.1): 	beta-ketoacyl synthase N-terminal-like domain-containing protein
octJ (XHH54083.1): Gfo/Idh/MocA family oxidoreductase

Assembly line
Module 1 on octI (PKS modular): ketosynthase - acyltransferase - dehydratase - ketoreductase - aminotransferase - enoylreductase - ketosynthase 
Module 2 on octG (NRPS type1): condensation - adenylation - PCP
Module 3 on octG (NRPS type1): condensation - adenylation - PCP
Module 4 on octG (NRPS type1): condensation - adenylation - Epimerzation  - non-ribosomal peptide synthase domain - PCP
Module 5 on octG (NRPS type1): condensation - adenylation - PCP
Module 6 on octG (NRPS type1): condensation - adenylation - PCP
Module 7 on octG (NRPS type1): condensation - adenylation - PCP
Module 8 on octG (NRPS type1): condensation - adenylation - N - PCP
Module 9 on octG (NRPS type1): condensation - adenylation -  thioesterase - PCP

Enzyme order: [octI]->[octG] => octaminomycin C; octaminomycin D [doi:10.1021/acs.jnatprod.4c01047]

References: doi:10.1021/acs.jnatprod.4c01047